Type: protein
Organism: Homo sapiens

Curated causal relations that act on it:
1. KISS1 (Metastasis-suppressor KiSS-1) up-regulates [this protein] by binding.
  Evidence (PMID 11385580; Homo sapiens): Here we show that kiss-1 (refs 1, 4) encodes a carboxy-terminally amidated peptide with 54 amino-acid residues, which we have isolated from human placenta as the endogenous ligand of an orphan g-protein-coupled receptor (hot7t175) and have named 'metastin'
2. Kisspeptin-10 (small molecule) up-regulates the activity of [this protein] by chemical activation.
  Evidence (PMID 31160049; Homo sapiens, HEK-293A cell; Ligand-GPCR dataset): Here we systematically quantified ligand-induced interactions between 148 GPCRs and all 11 unique G alpha subunit C-termini. For each receptor, we probed chimeric G alpha subunit activation via a transforming growth factor-alpha (TGF alpha) shedding response in HEK293 cells lacking endogenous Gq/11- and G12/13- signaling.   We defined positive coupling if any member of the subfamily scored LogRAi ≥ -1 and negative coupling if all of the members scored LogRAi < -1 (Figure 3A-B). ROC analysis gives AUC = 0.78 (Figure S4A) when considering high-confidence known coupling data and suggested a threshold of LogRAi ≥ -1.0 for defining true couplings.   The score associated to this interaction has a LogRAi ≥ -1.0.

Regulated entity: KISS1R
Identifier: Q969F8
Protein name: KiSS-1 receptor